RirA regulon
Rhizobium leguminosarum bv. viciae 3841, RegPrecise 3

Biological process: Iron homeostasis
Effector: Iron ion, (Fe2+)
Regulator family: Rrf2
Regulator locus tag: RL0777
Regulog: RirA - Rhizobiales
Regulator type: Transcription factor
Regulation mode: repressor
Size: 45 genes in 19 operons
Method: comparative genomics reconstruction; positions are relative to the first gene's start codon

Regulated operons:
- vbsA-vbsD-vsbL. Site: GATGAGAATTTTTTTCTTC at -137 (score 4.1). Genes: vbsA (pRL120316): Vicibactin synthetase small component, acetyltransferase; vbsD (pRL120317): Vicibactin extrusion protein (Na(+)/drug antiporter), MATE family of MDR efflux pumps; vsbL (pRL120318): Vicibactin biosynthesis, putative cystathionine beta-lyase.
- hmuP-hmuS-hmuT-hmuU-hmuV. Sites: CTTGACTGTATTTGTCTCC at -116 (score 4.2); TATGAGTAAGAAAGTCAAG at -78 (score 4.8). Genes: hmuP (RL3696): Hemin ABC transporter, hemin uptake protein; hmuS (RL3697): Hemin transport system, degrading protein; hmuT (RL3698): Hemin ABC transporter, periplasmic protein; hmuU (RL3699): Hemin ABC transporter, permease protein; hmuV (RL3700): Hemin ABC transporter, ATPase protein.
- vbsC. Site: GGTGATAACAGGAGTCAAG at -49 (score 4.2). Genes: vbsC (pRL120320): vicibactin acetylase.
- fhuC-fhuD-fhuB. Site: GTTGATTGCCGCTCTCATC at -56 (score 4.2). Genes: fhuC (pRL100328): Ferric hydroxamate ABC transporter (TC 3.A.1.14.3), ATP-binding protein FhuC; fhuD (pRL100327): Ferric hydroxamate ABC transporter (TC 3.A.1.14.3), periplasmic substrate binding protein FhuD; fhuB (pRL100326): Ferric hydroxamate ABC transporter (TC 3.A.1.14.3), permease component FhuB.
- PF04773-cyaK. Site: CTTGACTTTTCTTTTCTAC at -55 (score 4.3). Genes: PF04773 (RL3165): putative exported protein, TonB-dependent receptor protein; cyaK (RL3166): Adenylate cyclase (EC 4.6.1.1).
- PF10087-RL3692-PF03992. Sites: TATGATAAAAACAATCAAC at -107 (score 4.6); CTTTACTCTAAAAATCAAG at -82 (score 4.2). Genes: PF10087 (RL3693): hypothetical protein; RL3692: hypothetical protein; PF03992 (RL3691): Hypothetical monooxygenase.
- irp6A-irp6B-irp6C. Site: CTTGATTCATTAAGTCATA at -65 (score 4.7). Genes: irp6A (RL2713): iron ABC transporter, periplasmic protein; irp6B (RL2714): iron ABC transporter, permease protein; irp6C (RL2715): iron ABC transporter, ATP-binding protein.
- fecI. Site: CTTGACTCCTGTTATCACC at -133 (score 4.2). Genes: fecI (pRL120319): RNA polymerase, sigma-24 subunit, ECF subfamily.
- shmR. Sites: CATGATAGATATATTCAAC at -180 (score 4.8); GTTGACAATGCTACTCATG at -144 (score 4.7). Genes: shmR (RL3522): Outer membrane heme receptor, TonB-dependent.
- fhuA2-fhuF. Site: GATGACTAAAATAATCATC at -84 (score 5.2). Genes: fhuA2 (pRL120322): TonB-dependent siderophore receptor; fhuF (pRL120321): Ferric reductase (1.6.99.14).
- sufS2-sufB-RL2581-sufC-sufD-sufS-PF01883-sufA. Site: CTTGACTAGTGTTGTCAGC at -166 (score 4.7). Genes: sufS2 (RL2583): Cysteine desulfurase (EC 2.8.1.7); sufB (RL2582): ABC transporter involved in Fe-S cluster assembly, permease protein; RL2581: hypothetical protein; sufC (RL2580): ABC transporter involved in Fe-S cluster assembly, ATP-binding protein; sufD (RL2579): ABC transporter involved in Fe-S cluster assembly, permease protein; sufS (RL2578): Cysteine desulfurase (EC 2.8.1.7), SufS subfamily; PF01883 (RL2577): PaaD-like protein (DUF59) involved in Fe-S cluster assembly; sufA (RL2576): Iron binding protein SufA for iron-sulfur cluster assembly.
- PF06904. Sites: CATGAGTAGCATTGTCAAC at -84 (score 4.7); GTTGAATATATCTATCATG at -48 (score 4.8). Genes: PF06904 (RL3523): extensin-like protein.
- fbpA-fbpB-fbpC. Sites: TATGAAATATTTAGTCAAG at -129 (score 4.8); CTTGAAATCGGCAGTCAGG at -79 (score 4.3). Genes: fbpA (RL4584): Ferric iron ABC transporter, periplasmic protein; fbpB (RL4583): Ferric iron ABC transporter, permease protein; fbpC (RL4582): Ferric iron ABC transporter, ATP-binding protein.
- rirA. Site: GCTGAATGCGAATTTCATA at -85 (score 3.8). Genes: rirA (RL0777): Iron-responsive transcriptional repressor, Rrf2 family.
- eitA-eitB-eitC. Site: GTTGATTTGTTTGGTCTTG at -82 (score 4). Genes: eitA (pRL120713): iron ABC transporter, periplasmic component; eitB (pRL120712): iron ABC transporter, permease component; eitC (pRL120711): iron ABC transporter, ATPase component.
- RL3695. Sites: CTTGACTTTCTTACTCATA at -115 (score 4.8); GGAGACAAATACAGTCAAG at -77 (score 4.2). Genes: RL3695: hypothetical protein.
- fumC. Site: CATGACTTCCGATTTCAAT at -119 (score 4). Genes: fumC (RL2701): Fumarate hydratase class II (EC 4.2.1.2).
- vbsS-vbsO. Site: GAAGAAAAAAATTCTCATC at -316 (score 4.1). Genes: vbsS (pRL120315): Vicibactin biosynthesis, peptide synthetase; vbsO (pRL120314): Vicibactin biosynthesis, L-lysine 6-monooxygenase protein.
- fhuA3. Site: GTTGACTCCAATTCTCCTG at -95 (score 4.1). Genes: fhuA3 (pRL100325): Ferric hydroxamate outer membrane receptor FhuA.
